HDACs and KATs that are involved in adipose tissue regulation
Role of Protein Lysine Acetylation in the Pathogenesis and Treatment of Obesity and Metabolic Syndrome. Zhaopeng Li, et al. Curr Obes Rep. 2025 Mar 13;14(1). PMC11903573, F2

HDACs and KATs that are involved in adipose tissue regulation. While negatively regulating the thermogenic program in brown adipocytes via H3K27 deacetylation, HDAC1 can also regulate the BAT-specific gene expression in brown adipocytes by the BAT. By controlling differentiation, oxidative metabolism, browning, and mitochondrial activity, HDAC3 can control the functionality of adipocytes. Acetylation of DNA fragmentation factor subunit -like effector proteins can be reduced by HDAC6 regulation of CIDEC. As a result, the storage of lipid droplets is reduced, and the cAMP-PKA signaling pathway is activated, increasing the production of UCP1 and promoting thermogenesis in BAT. HDAC9 can inhibit the expression of adipogenic genes in preadipocytes by downregulating the expression of C/EBP genes, which in turn downregulates the expression of adipogenic genes in preadipocytes. Exon-PPAR interaction can be controlled by SIRT1, which also reduces lipid synthesis. SIRT3 can control the expression of MCUE, increasing ROS generation, enhancing BAT whitening, encouraging the expression of PGC-1 and UCP1, which can trigger mitochondrial respiration and controll adaptive thermogenesis. HDAC11 can control the expression of PPAR-2, AdipoQ, and Perilipin, which decreases lipid droplets and prevents the development of adipocytes. To control the development of brown adipocytes, GCN5 can increase PPAR transcription and enable the recruitment of RNA polymerase II to PRDM16. The (CBP)/p300 can activate the Foxo1 gene to control gluconeogenesis and enhance SREBP-1c acetylation, which in turn can boost the expression of the lipogenic gene

Automatic matches of the figure's words to Homo sapiens gene names (unchecked): HDAC1, USF1, CIDEC, UCP1, ADIPOQ, FOXO1, PRDM16
